Zpbp2 in female lung
Organism: Mus musculus
Type: Gene Ontology causal activity model
Gene products: Zpbp2

Steps, upstream to downstream:
1. activity of Zpbp2 [mutant phenotype: PMID 29536159]
   is causally upstream of or within step 2 (sphingolipid metabolic process) [mutant phenotype: PMID 29536159]

2. sphingolipid metabolic process
   occurs in: lung [PMID 29536159]; female organism [PMID 29536159]